Organism: Homo sapiens

Regulation collected from pathway and interaction resources:
1. Transcription factors without a cited paper, each regulates transcription of [this gene product]: STAT1 [KEGG, PAZAR, DoRothEA confidence A]
2. Binding partners, no direction known: TRIM28 [HINT, IntAct; PMID 31403225, 33961781]

Intercellular roles and location: intracellular

Target: ZNF333
Identifier: Q96JL9
Protein name: Zinc finger protein 333